1-deoxy-D-xylulose 5-phosphate biosynthesis in Vibrio parahaemolyticus serotype O3:K6 (strain RIMD 2210633)

Class: Metabolic intermediate biosynthesis

Sub-pathway: 1-deoxy-D-xylulose 5-phosphate from D-glyceraldehyde 3-phosphate and pyruvate
Step 1 of 1: 1-deoxy-D-xylulose-5-phosphate synthase, gene dxs (VP0686), UniProt Q87RU0, EC 2.2.1.7
  D-glyceraldehyde 3-phosphate + pyruvate + H(+) = 1-deoxy-D-xylulose 5-phosphate + CO2 [RHEA:12605]
  Cofactors: Mg(2+), thiamine diphosphate
  Function: Catalyzes the acyloin condensation reaction between C atoms 2 and 3 of pyruvate and glyceraldehyde 3-phosphate to yield 1-deoxy-D-xylulose-5-phosphate (DXP).
  Evidence for the pathway: by sequence model
